# References for The Carboxyl-modified Azocalix[6]Arene (CAC6A) Family (TC 2.B.143)

Hou, X., X.Y. Hu, Y. Wang, H.Y. Wang, Y.C. Pan, J. Chen, J.J. Li, Z.H. Wang, F. Huang, J. Liu, and D.S. Guo. (2025). Single-Molecule Macrocyclic Carrier Overcomes the Direct Transmembrane of Medium-Sized Cargoes. J. Am. Chem. Soc. 147: 20919-20929.